Reaction: H(+) (MNXM1) [side 1] + octadecanoate (MNXM236) [side 2] + ADP (MNXM40333) [side 1] + phosphate (MNXM9) [side 1] = octadecanoate (MNXM236) [side 1] + ATP (MNXM3) [side 1] + H2O (WATER) [side 1]
Mass and charge balanced. Transport between compartments.
Compounds:
- H(+) (MNXM1; mnx:PROTON), H, charge 1, SMILES [H+]
- octadecanoate (MNXM236; chebi:25629), C18H35O2, charge -1, SMILES CCCCCCCCCCCCCCCCCC(=O)[O-]
- ADP (MNXM40333; chebi:456216), C10H12N5O10P2, charge -3, SMILES NC1=NC=NC2=C1N=CN2[C@@H]1O[C@H](COP(=O)([O-])OP(=O)([O-])[O-])[C@@H](O)[C@H]1O
- phosphate (MNXM9; chebi:43474), HO4P, charge -2, SMILES [H]OP(=O)([O-])[O-]
- ATP (MNXM3; chebi:30616), C10H12N5O13P3, charge -4, SMILES NC1=NC=NC2=C1N=CN2[C@@H]1O[C@H](COP(=O)([O-])OP(=O)([O-])OP(=O)([O-])[O-])[C@@H](O)[C@H]1O
- H2O (WATER; mnx:WATER), H2O, charge 0, SMILES [H]O[H]

The same reaction in each source database:
- BiGG: ADP C10H12N5O10P2 [cytosol] + H+ [cytosol] + Phosphate [cytosol] + Octadecanoate (n-C18:0) [extracellular] = ATP C10H12N5O13P3 [cytosol] + H2O H2O [cytosol] + Octadecanoate (n-C18:0) [cytosol]
- VMH: Water [cytosol] + ATP [cytosol] + octadecanoate (n-C18:0) [cytosol] => h [cytosol] + ADP [cytosol] + hydrogenphosphate [cytosol] + octadecanoate (n-C18:0) [extracellular]

Names: HMR 0253

Source identifiers: BiGG HMR_0253, VMH HMR_0253
MetaNetX MNXR158278
